cyclopiazonic acid biosynthetic gene cluster from Aspergillus flavus NRRL 3357 (MIBiG BGC0003154)

Organism: Aspergillus flavus NRRL 3357 (NCBI taxon 5059)
Biosynthetic class: NRPS, Type I; PKS, Type I
Locus: CP044620.1, positions 5104900-5128400. Evidence linking the locus to the compound: Enzymatic assays [doi:10.1021/bi901597j, doi:10.1016/j.bmcl.2009.04.073]; Correlation of genomic and metabolomic data [doi:10.1016/j.fgb.2008.11.002, doi:10.1002/cbic.201000672]
Annotation: completeness complete, quality high, entry pending.

Compounds
cyclopiazonic acid: also called α-cyclopiazonic acid; class Tryptophan-derived; SMILES CC(=O)C1=C([C@@H]2[C@@H]3[C@@H](CC4=C5C3=CNC5=CC=C4)C(N2C1=O)(C)C)O; structure evidence: Experimental values match with authentic standard [doi:10.1016/j.fgb.2008.11.002]; database ids npatlas:NPA015449, pubchem:54682463

Genes, in cluster order
F9C07_2282831 (QRD86977.1; 496 aa, - strand): putative MFS multidrug transporter. predicted role: transport
F9C07_2282832 (QRD86978.1; 455 aa, + strand): putative FAD dependent oxidoreductase
F9C07_2282833 (QRD86979.1; 437 aa, - strand): putative tryptophan dimethylallyltransferase. predicted role: biosynthetic; domains dmat
F9C07_2154555 (QRD86980.1; 3906 aa, + strand): polyketide synthetase. predicted role: biosynthetic; domain order PKS_KS(Iterative-KS) - PKS_AT - PKS_DH - PKS_KR - PP-binding - Condensation_LCL - AMP-binding - PCP - TD
F9C07_2282835 (QRD86981.1; 598 aa, + strand): fungal-specific transcription factor domain-containing protein

References: doi:10.1021/bi901597j, doi:10.1016/j.bmcl.2009.04.073, doi:10.1016/j.fgb.2008.11.002, doi:10.1002/cbic.201000672